Organism: Homo sapiens
Source: PanglaoDB, organ

Members (474):
1. ABCC2, ABCG2, ABCG5, ABCG8, ABHD11, ACSL5, ADGRG4, ADIPOQ, ADM, AFP, AGR2, AHDC1, AHR, AKR1B10, ALCAM, ALDH1A1, ALDH1A3, ALDOB, ALOX5, ALPI, ANGPT4, ANPEP, ANXA10, ANXA5, APOA1, APOA4, APOB, APOBEC1, APOC3, AQP1, AQP10, AQP11, AQP3, AQP4, AQP7, AQP8, ARHGAP26, ARHGEF28, ART3, ARX, ASAP3, ASCL2, ASIC5, ASPN, ASTN1, ATF5, ATG16L1, ATOH1, ATP4B, AVIL
2. AXIN2, BACE2, BEST4, BHLHA15, BMI1, CA1, CACNA1B, CACNA1E, CAMK2B, CARTPT, CASP6, CASZ1, CBR1, CCK, CCL20, CCL25, CD24, CD36, CD55, CDC42EP5, CDH17, CDH19, CDHR2, CDO1, CDON, CDX1, CDX2, CEACAM1, CELF6, CFD, CHGA, CHGB, CHIA, CHRM3, CHRNA3, CLCA1, CLDN15, CLDN18, CLPS, COL18A1, COL20A1, CPE, CPS1, CREB3L1, CREB3L3, CRH, CSF2, CTNNB1, CTRB1, CTSD
3. CTSH, CXCL14, CXCL16, CYB561, CYBA, CYBRD1, CYP3A4, CYP3A7, CYTH3, DAB1, DCLK1, DEFA1B, DEFA3, DEFA5, DEFA6, DEGS2, DGAT1, DGAT2, DHRS3, DKK3, DLL1, DLL4, DMBT1, DMKN, DPP4, DRD3, EFNA5, EGFR, EHF, ELF3, EML5, ENPP2, EPHB2, EPHX2, ESPN, FABP1, FABP2, FABP4, FABP5, FABP6, FAHD1, FBP2, FBXO7, FCGBP, FERMT1, FFAR1, FFAR3, FFAR4, FGF1, FILIP1
4. FLOT2, FOSL2, FOXD3, FOXP4, FOXQ1, FSTL5, FUOM, G0S2, GAL, GALNT12, GAST, GATA4, GCG, GCNT2, GFAP, GFI1B, GFRA2, GFRA3, GHRL, GIP, GJB1, GJB2, GKN1, GKN2, GLP1R, GLP2R, GLS, GNAT3, GNG13, GOLGA7B, GP2, GPR119, GPR22, GPX2, GSTA1, GSTM3, GUCA2A, GUCA2B, GULP1, HAMP, HAND2, HDC, HIP1R, HIVEP3, HMOX1, HNF4A, HOPX, HOXA5, HOXB4, HOXB5
5. IAPP, IGF2BP3, IL13RA1, IL17RB, IL25, IL33, IL4R, INSL5, INTS6, IRAG2, IRF2, IRF6, IRF7, ISL1, ISX, ITLN1, JPH3, KCNE2, KCNE3, KCNN4, KCNQ1, KHK, KLF15, KLF3, KLF5, KLF6, KLK1, KRT20, KRT7, KRTCAP3, L1CAM, LCT, LEP, LGALS2, LGALS4, LGI4, LGR4, LGR5, LIX1, LMX1A, LRIG1, LRRC26, LYPD8, LYZ, MANF, MAOA, MAP6, MARCKSL1, MC4R, MEP1A
6. MFGE8, MFSD6, MIER3, MLN, MMP7, MOGAT2, MPTX1, MPZ, MSI1, MTF1, MTTP, MUC1, MUC13, MUC17, MUC2, MUC3A, MUC4, MUC5AC, MUC5B, MYL1, MYO1A, NEUROD1, NEUROG3, NFIB, NFIC, NKD2, NKX2-2, NLRP6, NMU, NOD2, NOS2, NPC1L1, NPSR1, NR1H4, NR5A2, NREP, NTS, NUCB2, O35622, OLFM4, ONECUT2, OTC, OTOGL, P13634, P17897, P27784, P35230, P51670, PARVA, PAX6
7. PCSK1, PDHA1, PDIA5, PDZK1, PGC, PGLYRP1, PHGR1, PHOX2B, PIEZO2, PIK3CA, PIRT, PLA2G10, PLA2G1B, PLA2G2A, PLCB2, PLCE1, PLEKHA5, PLIN2, PLIN3, PMEPA1, PNLIPRP2, PODXL, POU2F3, PPARG, PPP1R14D, PPP2R5B, PRAP1, PRKCZ, PROM1, PRR15L, PRSS1, PRSS2, PRSS3, PSCA, PTCH1, PTGR1, PTGS1, PTPRC, PYY, Q32M21, Q3L180, Q3US17, Q45VN2, Q4KL71, Q5G865, Q5G866, Q60854, Q64016, Q8C1N8, Q8C1P2
8. Q8C1T8, Q8CJ26, Q920G3, Q9CQK8, Q9D0T7, Q9QUK9, RAB3D, RAC2, RAP1A, RBP2, REG3A, REG3G, REG4, RELB, REP15, RET, RETNLB, RGMB, RGS16, RGS2, RGS3, RIMBP2, RIPK2, RNF186, S100B, S100G, SCGN, SCN3A, SCN7A, SCT, SDSL, SHH, SI, SLC10A2, SLC10A4, SLC11A2, SLC12A2, SLC12A6, SLC15A1, SLC18A1, SLC18A2, SLC18A3, SLC23A1, SLC26A2, SLC26A3, SLC28A1, SLC28A2, SLC2A2, SLC2A5, SLC30A10
9. SLC35F1, SLC39A5, SLC40A1, SLC51A, SLC51B, SLC52A1, SLC5A1, SLC5A7, SLC7A14, SLC9A8, SMOC2, SNX21, SOX10, SOX8, SOX9, SPDEF, SPIB, SPINK4, SPON2, SST, SSTR2, STXBP5, SUCNR1, SULT1C2, TAC1, TAFA1, TAFA5, TAS1R2, TAS1R3, TERT, TFF1, TFF2, TFF3, TLR5, TLR9, TLX2, TM4SF20, TM4SF4, TM4SF5, TM6SF2, TMC4, TMEM207, TMEM45B, TMPRSS2, TNFAIP2, TNFRSF19, TOX, TPH1, TPSG1, TREH
10. TRPA1, TRPM5, TRPM6, TSHZ1, TSLP, TTBK2, TTC7A, TUB, TUBB, TUBB4A, TULP4, UGT2B17, VDR, VEGFA, VEZT, VIL1, VIP, VNN1, VSTM2L, VWA5B2, WNT3, WNT9B, ZDHHC2, ZG16

Category: GI tract